MNXR123706: squalene synthase

Reaction: diphosphate + squalene + NAD(P) = NAD(P)H + presqualene diphosphate
Not balanced or not checked.
Compounds:
- diphosphate (MNXM11; chebi:33019), HO7P2, charge -3, SMILES [H]OP(=O)([O-])OP(=O)([O-])[O-]
- squalene (MNXM1363956; chebi:15440), C30H50, charge 0, SMILES CC(C)=CCC/C(C)=C/CC/C(C)=C/CC/C=C(\C)CC/C=C(\C)CCC=C(C)C
- NAD(P) (MNXM137; metacycM:NAD-P-OR-NOP), C21H25N7O14P2*, charge -1, SMILES [*]O[C@@H]1[C@H](O)[C@@H](COP(=O)([O-])OP(=O)([O-])OC[C@H]2O[C@@H]([N+]3=CC=CC(C(N)=O)=C3)[C@H](O)[C@@H]2O)O[C@H]1N1C=NC2=C(N)N=CN=C21
- NAD(P)H (MNXM162231; metacycM:NADH-P-OR-NOP), C21H26N7O14P2*, charge -2, SMILES [*]O[C@@H]1[C@H](O)[C@@H](COP(=O)([O-])OP(=O)([O-])OC[C@H]2O[C@@H](N3C=CCC(C(N)=O)=C3)[C@H](O)[C@@H]2O)O[C@H]1N1C=NC2=C1N=CN=C2N
- presqualene diphosphate (MNXM738583; metacycM:CPD-465), C30H49O7P2, charge -3, SMILES CC(C)=CCC/C(C)=C/CC/C(C)=C/[C@H]1[C@H](COP(=O)([O-])OP(=O)([O-])[O-])[C@]1(C)CC/C=C(\C)CCC=C(C)C
EC numbers: 2.5.1.21 (squalene synthase)

The same reaction in each source database:
- MetaCyc RXN66-281 (squalene synthase; farnesyl-diphosphate:farnesyl-diphosphate farnesyltransferase): presqualene diphosphate + NAD(P)H + H+ => squalene + NAD(P)+ + diphosphate
- ModelSEED rxn38676 (SQS; RXN66-281.e; farnesyl-diphosphate farnesyltransferase; farnesyl-diphosphate:farnesyl-diphosphate farnesyltransferase; farnesyltransferase; presqualene synthase; presqualene-diphosphate synthase; squalene synthetase): Presqualene diphosphate + NADH-P-OR-NOP = PPi + Supraene + NAD-P-OR-NOP
